One subsystem of Published model iMA945, a genome-scale metabolic model of an organism that the file does not name: 1 reaction.
The model file names no subsystems; reactions are grouped by the subsystem or pathway that their identifiers have in BiGG, VMH, KEGG or MetaCyc, so a group may be only a fragment of its pathway.

reaction | equation | compartment | EC | gene rule | PMID
L-Cysteine:2-oxoglutarate aminotransferase | glu-L + mercppyr -> akg + cys-L | cytoplasm | - | - | -

Subsystem: Cysteine and methionine metabolism